Organism: Mus musculus

Ligands in cell-cell communication lists:
1. Il18 (Interleukin-18): listed by OmniPath ligrecextra; stimulation; PMID 9325300, 11046021

Receptor: B1ASU0